Transport, extracellular in an organism that the file does not name
Subsystem of OptFlux repository model iCyj826, a genome-scale metabolic model of an organism that the file does not name. It holds 2 reactions and 3 genes.
The model file names no subsystems; reactions are grouped by the subsystem or pathway that their identifiers have in BiGG, VMH, KEGG or MetaCyc, so a group may be only a fragment of its pathway.

- NH3 [periplasm] <=> NH3 [cytosol]. ammonium transport via diffusion, encoded by Cyan7822_3944 or Cyan7822_2642.
- H+ [periplasm] + Nitrite [periplasm] <=> H+ [cytosol] + Nitrite [cytosol]. nitrite transport via proton symport, encoded by Cyan7822_3926.